Glyoxylate cycle in Pseudomonas fluorescens (strain ATCC BAA-477 / NRRL B-23932 / Pf-5)

Class: Carbohydrate metabolism

Sub-pathway: (S)-malate from isocitrate
Step 2 of 2: Malate synthase G, gene glcB (PFL_5700), UniProt Q4K4S5, EC 2.3.3.9
  glyoxylate + acetyl-CoA + H2O = (S)-malate + CoA + H(+) [RHEA:18181]
  Cofactors: Mg(2+)
  Location: Cytoplasm
  Function: Involved in the glycolate utilization. Catalyzes the condensation and subsequent hydrolysis of acetyl-coenzyme A (acetyl-CoA) and glyoxylate to form malate and CoA.
  Evidence for the pathway: by sequence model
